Caption: Methodology for application of EPSA. A. For each perturbation in the training compendium, replicate log2 expression of treated vs. untreated cells were analyzed. B. For each perturbation, Significance Analysis of Microarrays (SAM) [] software was applied to identify genes with significantly altered expression. Median values among the replicates of log2(treated/untreated) were used to represent genes in a signature. C. These values were correlated with test profiles. A false discovery rate was calculated for each perturbation, for the average level of correlation with disease profiles. D. For those signatures with a statistically significant level of correlation, survival analysis was performed using the EPSA score, or the degree of signature correlation, as a factor influencing survival. Survival analysis was carried out using the survival package in R.
Paper: Expression-based Pathway Signature Analysis (EPSA): Mining publicly available microarray data for insight into human disease. Jessica D Tenenbaum, et al. BMC Med Genomics. 2008;1:51-51. PMC2588448, F1
Pathway figure: Methodology for application of EPSA
